GLYATL1 (Homo sapiens): relations recorded in HumanCyc
Pathway Commons derived these pairs by rule from the database's reactions. Any PMIDs belong to those reactions, and may not test the pair.

GLYATL1 catalyses a step that follows the step catalysed by AGXT [PMID 6783036]; AGXT2 [PMID 931988, 2158891, 3705620, 7802672, 20018850]; ANPEP; CNDP2 [PMID 19346245]; DPEP1 [PMID 6293969]; DPEP2 [PMID 12738806]; PIPOX [PMID 10642506]; SHMT1 [PMID 627563, 8505317]; SHMT2 [PMID 8999870]; SLC36A1 [PMID 12809675]; SLC38A5; SLC6A18 [PMID 19478081]; SLC6A5; SLC6A9.
GLYATL1 catalyses a step that precedes the step catalysed by AACS; ABHD14B [PMID 31478652]; ACAA1 [PMID 6766863, 11330072]; ACAA2 [PMID 18371312]; ACAT1 [PMID 931988, 3705620, 3709573, 5725512, 7802672, 17371050]; ACAT2 [PMID 15733928]; ACLY [PMID 22718913]; ACSBG1; ACSBG2; ACSF3 [PMID 931988, 3705620, 7802672, 15469937, 17762044, 21846720]; ACSL1 [PMID 10548543]; ACSL3; ACSL6 [PMID 15655248]; ACSM1 [PMID 931988, 3705620, 7802672, 10434065, 11470804, 12616642]; ACSM3; ACSM4 [PMID 931988, 3705620, 5862532, 7802672, 10434065, 12616642]; ACSM5 [PMID 931988, 3705620, 5862532, 7802672, 10434065, 12616642]; ACSM6; ACSS1 [PMID 931988, 3705620, 7802672, 16788062, 17762044]; ACSS2 [PMID 10843999]; ACSS3 [PMID 931988, 3705620, 7802672, 16788062, 17762044]; ALDH1B1; ALDH3A1; ALDH3B1; ALDH3B2.
GLYATL1 catalyses a step that precedes the step catalysed by ALDH6A1 [PMID 931988, 1527093, 3705620, 7802672, 10947204]; BCKDHA [PMID 931988, 2188967, 2365818, 3705620, 3718468, 7802672 and 5 more]; BCKDHB [PMID 931988, 2188967, 2365818, 3705620, 3718468, 7802672 and 5 more]; CPT1A [PMID 9691089]; CPT1B [PMID 9344464]; CPT1C; CPT2 [PMID 931988, 1528846, 3705620, 7711730, 7802672]; DBT [PMID 931988, 2188967, 2365818, 3705620, 3718468, 7802672 and 5 more]; DHTKD1 [PMID 931988, 2188967, 3705620, 7802672, 9727038, 11752427 and 2 more]; DLD [PMID 931988, 2188967, 2365818, 3174635, 3705620, 3718468 and 13 more]; HADHB [PMID 931988, 1550553, 3705620, 7639525, 7802672]; SCP2 [PMID 10706581]; SLC27A2 [PMID 10198260, 21683154]; SLC27A4 [PMID 15653672]; SLC27A5.
GLYATL1 controls consumption of acyl-CoA; glycine zwitterion [PMID 931988, 3705620, 7802672].
GLYATL1 controls production of N-acylglycine; coenzyme A(4-) [PMID 931988, 3705620, 7802672].